Reaction: (R)-carnitine (MNXM1105737) [side 1] + Timnodonyl carnitine (MNXM9158) [side 2] = (R)-carnitine (MNXM1105737) [side 2] + Timnodonyl carnitine (MNXM9158) [side 1]
Mass and charge balanced. Transport between compartments.
Compounds:
- (R)-carnitine (MNXM1105737; chebi:16347), C7H15NO3, charge 0, SMILES C[N+](C)(C)C[C@H](O)CC(=O)[O-]
- Timnodonyl carnitine (MNXM9158; biggM:tmndnccrn), C27H43NO4, charge 0, SMILES CCC=CC/C=C\C/C=C\C/C=C\CC=CCCCC(=O)O[C@H](CC(=O)[O-])C[N+](C)(C)C

The same reaction in each source database:
- BiGG: L-Carnitine [cytosol] + Timnodonyl carnitine [mitochondrion] = L-Carnitine [mitochondrion] + Timnodonyl carnitine [cytosol]
- BiGG: L-Carnitine [cytosol] + Timnodonyl carnitine [endoplasmic reticulum] = Timnodonyl carnitine [cytosol] + L-Carnitine [endoplasmic reticulum]

Names: HMR 2722; HMR 2865

Source identifiers: BiGG HMR_2722, BiGG HMR_2865
MetaNetX MNXR158586
